Pathway figure: Mutant p53 gain of function (GOF) in metabolism and invasion
Paper: Do Mutations Turn p53 into an Oncogene?. Consuelo Pitolli, et al. Int J Mol Sci. 2019 Dec;20(24):6241. PMC6940991, F2
Text mining of the figure suggests these Homo sapiens genes: CCNG2, RHOA, PDGFRB, CCNB1, CCND1, STAT3

Caption: Mutant p53 gain of function (GOF) in metabolism and invasion. (A). Mutant p53 proteins promote invasion and migration by inhibiting p63 and p73 function, enhancing STAT3 (Signal Transducer And Activator Of Transcription) signaling and vascular endothelial growth factor receptor (VEGFR) expression. (B). Mutant p53 proteins promote glycolysis by upregulating glucose transporter GLUT1 translocation to the plasma membrane. In addition, mutant p53 proteins stimulate the mevalonate pathway through a physical interaction with SREBPs (Sterol Regulatory Element Binding Transcription Factors), and enhance lipogenesis by inhibiting AMP-activated protein kinase (AMPK) signaling.
